Heme O biosynthesis in Bradyrhizobium diazoefficiens (strain JCM 10833 / BCRC 13528 / IAM 13628 / NBRC 14792 / USDA 110)

Class: Porphyrin-containing compound metabolism

Sub-pathway: heme O from protoheme
Step 1 of 1: Protoheme IX farnesyltransferase, gene ctaB (blr1172), UniProt Q9RM98, EC 2.5.1.141
  heme b + (2E,6E)-farnesyl diphosphate + H2O = Fe(II)-heme o + diphosphate [RHEA:28070]
  Location: Cell inner membrane; Multi-pass membrane protein
  Evidence for the pathway: by sequence model
